Lic-EIIA (cpd16188) in ModelSEED biochemistry

Formed in:
- Lic-EIIA-phosphate + Lic-EIIBC <=> Lic-EIIA + Lic-EIIBC-phosphate (rxn11126)
Consumed in:
- HPr-His15-phosphate + Lic-EIIA <=> HPr + Lic-EIIA-phosphate (rxn11125)